Pathway: L-tyrosine biosynthesis
Organism: Arabidopsis thaliana (Mouse-ear cress)

Class: Amino-acid biosynthesis

Sub-pathway: L-tyrosine from L-arogenate (NADP(+) route)
Step 1 of 1: Arogenate dehydrogenase 1, chloroplastic, gene TYRAAT1 (At5g34930), UniProt Q944B6, EC 1.3.1.78
  L-arogenate + NADP(+) = L-tyrosine + CO2 + NADPH [RHEA:15417]
  Location: Plastid, chloroplast
  Function: Involved in the biosynthesis of tyrosine. Has no prephenate dehydrogenase activity.
Step 1 of 1: Arogenate dehydrogenase 2, chloroplastic, gene TYRAAT2 (At1g15710), UniProt Q9LMR3, EC 1.3.1.78
  L-arogenate + NADP(+) = L-tyrosine + CO2 + NADPH [RHEA:15417]
  Location: Plastid, chloroplast
  Function: Involved in the biosynthesis of tyrosine. Has a weak prephenate dehydrogenase activity.
